Decreased, Ketogenesis (production of ketone bodies) leads to Not Increased, Circulating Ketone Bodies
Key event relationship 883, AOP-Wiki
Upstream event: Decreased, Ketogenesis (production of ketone bodies)
Downstream event: Not Increased, Circulating Ketone Bodies

Taxa (evidence): human (moderate)
Life stages: Adults (moderate)
Sex: Male (moderate), Female (moderate)

Part of:
- Antagonist binding to PPARα leading to body-weight loss (AOP 6)

Description:
The KE, “ketogenesis (production of ketone bodies)” is critical to supporting general systemic energy homeostasis in fasting events (Cahill 2006, Evans et al 2004, Sengupta et al 2010). Interference with ketogenesis, for example by PPARα inhibition, has been demonstrated to inhibit β-hydroxybutyrate production (measured in serum) during fasting events in mice (Badman et al 2007, Potthoff 2009, Sengupta et al 2010). The Badman et al (2007) study indicated that metabolism of fatty acid substrates (measured as liver triglycerides) that would otherwise contribute to β-hydroxybutyrate production was additionally inhibited under PPARα knockout.
In a fasting state, humans transition from the use of exogenous glucose to glucose derived from glycogen within 4 hours with a steadily increasing proportion of glucose usage that is derived from gluconeogenesis up to 2 days (Cahill 2006). Beyond 2 days of fasting, ketone body production (β-hydroxybutyrate) increasingly supports the energy demands of the brain (Cahill 2006).
Physiological studies of the progression of human starvation have identified that the preferred metabolic fuel is glucose in the fed state and progressing through two days of fasting, afterward ketone bodies become increasingly important for meeting energy demands (Cahill 2006, Owen et al 2005). Substrates derived from carbohydrates, fats and protein can contribute to gluconeogenesis (Cahill 2006, Gerich et al 2001) whereas substrates derived from fatty acids are the primary contributors to ketogenesis (Desvergne and Wahli 1999). Mobilization of fatty acids as a metabolic fuel source increase dramatically during fasting to support both gluconeogenesis and ketogenesis (Evans et al 2004). Cahill (2006) and colleagues have demonstrated the importance of ketone body production, especially β-hydroxybutyrate, for maintaining energy homeostasis during starvation. β-hydroxybutyrate serves as an alternative substrate to glucose for providing energy to the brain in the starvation state, providing ATP at higher efficiency relative to the glucose substrate (Cahill 2006). Interference with ketogenesis, for example by PPARα inhibition, has been demonstrated to inhibit β-hydroxybutyrate production (measured in serum) during fasting events in mice (Badman et al 2007, Potthoff 2009, Sengupta et al 2010) and cause hypoketonemia (Muoio et al 2002). The Badman et al (2007) study indicated that metabolism of fatty acid substrates (measured as liver triglycerides) that would otherwise contribute to β-hydroxybutyrate production was inhibited under PPARα knockout. Increased concentrations of circulating ketone bodies is indicative of potential metabolic fuel deficits in fasting animals (Cahill 2006), and a lack of increase in circulating ketone bodies during fasting, especially in conjunction with elevated blood triglycerides, indicates impaired ketogenesis and potentially impaired bioenergetic potential.
A potential implication of decreased ketone body production is stress on cardiac function given that energy-stressed heart tissue shifts reliance away from fatty acids toward ketone bodies (β-hydroxybutyrate) to fuel production of the ATP needed to maintain the heart’s mechanical function (Aubert et al 2016). Related to this observation, PPARα-knockout mice reached exhaustion sooner than wild types in an exercise challenge which corresponded with significantly decreased β-hydroxybutyrate in serum indicating hypoketonemia in PPARα-knockout mice versus wild types (Muoio et al 2002). Overall, diminished PPARα function, especially in combination with fasting /diminished nutrition and/or excessive exercise may contribute to impaired maintenance on systemic energy budget.

Weight of evidence:
As described in the section above, the KER for the KE, “decreased ketogenesis (production of ketone bodies)” -> the KE, “no increase of circulating ketone bodies” is well supported and received a “strong” weight of evidence score given that inhibition of decreased ketogenesis was demonstrated to reduce circulating ketone body concentrations under fasting conditions, but not relative to fed animals (Sengupta et al. 2010, Badman et al. 2007). The quantitative understanding was scored as “moderate” given that, although there is strong literature support of the quantitative relationships between the KE, “ketogenesis (production of ketone bodies)” and the KE, “no increase of circulating ketone bodies” under starvation events, there is less knowledge available regarding the specific inhibition of the PPARalpha signaling pathway as the source of “starvation” or depletion of available fatty acids as the starting stock for ketogenesis.

Biological plausibility:
Biological plausibility of this KER is strong given the supporting relationships cited in the literature described in the previous bullets above.

Empirical evidence:
Include consideration of temporal concordance here
As described in the bullets above, there is fairly robust empirical support for this KER, including temporal concordance associated with starvation events.

Uncertainties and inconsistencies:
The data is fairly robust. Additional specific systems level investigations with PPARalpha signaling knockouts would be useful for understanding non-starvation related ketogenic processes.

Known modulating factors:
Availability of alternative energy substrates may chance the dynamics of this KER.

Quantitative understanding:
Is it known how much change in the first event is needed to impact the second? Are there known modulators of the response-response relationships? Are there models or extrapolation approaches that help describe those relationships?
The results presented in the references cited above provide many of the quantitative relationships among KEs. Multiple signaling pathways are involved in the starvation response, so additional response-response relationships are likely to play a role in the systemic response as well as interaction with the KE, “decreased ketogenesis (production of ketone bodies)” and the KE, “no increase of circulating ketone bodies”. We are not currently aware of any models available to extrapolate results among KEs.

Response-response relationship:
Unknown.

Time scale:
Unknown.

Feedback loops:
Ketogenesis diminishes after transition from a fasted state to a fed state.

Taxonomic applicability:
The relationships described herein have been primarily established in human and rodent models.

References:
Aubert, G., Martin, O.J., Horton, J.L., Lai, L., Vega, R.B., Leone, T.C., Koves, T., Gardell, S.J., Kruger, M., Hoppel, C.L., Lewandowski, E.D., Crawford, P.A., Muoio, D.M., Kelly, D.P., 2016. The Failing Heart Relies on Ketone Bodies as a Fuel. Circulation 133, 698-705.
Badman MK, Pissios P, Kennedy AR, Koukos G, Flier JS, Maratos-Flier E: Hepatic fibroblast growth factor 21 is regulated by PPARalpha and is a key mediator of hepatic lipid metabolism in ketotic states. Cell metabolism 2007, 5(6):426-437.
Cahill Jr., G.F., 2006. Fuel metabolism in starvation. Annual Review of Nutrition 26:1e22.
Desvergne B, Wahli W (1999) Peroxisome proliferator-activated receptors: nuclear control of metabolism. Endocrine Reviews 20(5): 649-688.
Evans RM, Barish GD, Wang YX: PPARs and the complex journey to obesity. Nat Med 2004, 10(4):355-361.
Gerich JE, Meyer C, Woerle HJ, Stumvoll M: Renal gluconeogenesis: its importance in human glucose homeostasis. Diabetes Care 2001, 24(2):382-391.
Muoio, D.M., MacLean, P.S., Lang, D.B., Li, S., Houmard, J.A., Way, J.M., Winegar, D.A., Corton, J.C., Dohm, G.L., Kraus, W.E., 2002. Fatty acid homeostasis and induction of lipid regulatory genes in skeletal muscles of peroxisome proliferator-activated receptor (PPAR) alpha knock-out mice. Evidence for compensatory regulation by PPAR delta. J. Biol. Chem. 277, 26089-26097.
Owen OE: Ketone bodies as a fuel for the brain during starvation. Biochem Mol Biol Educ 2005, 33(4):246-251.
Potthoff MJ, Inagaki T, Satapati S, Ding X, He T, Goetz R, Mohammadi M, Finck BN, Mangelsdorf DJ, Kliewer SA et al: FGF21 induces PGC-1α and regulates carbohydrate and fatty acid metabolism during the adaptive starvation response. Proceedings of the National Academy of Sciences 2009, 106(26):10853-10858.
Sengupta S, Peterson TR, Laplante M, Oh S, Sabatini DM: mTORC1 controls fasting-induced ketogenesis and its modulation by ageing. Nature 2010, 468(7327):1100-1104.